MSA2 (SGD:S000001785)
Organism: Saccharomyces cerevisiae S288C
Type: Gene Ontology causal activity model

Annotated activities:
- MSA2 has no recorded molecular function [no data found: GO_REF:0000015]
- MSA2 acts in regulation of transcription by RNA polymerase II (part of G1/S transition of mitotic cell cycle) [physical interaction: PMID 18160399]
Other statements:
- MSA2 (located in cytoplasm) [high throughput direct assay: PMID 14562095]
- MSA2 (located in nucleus) [high throughput direct assay: PMID 14562095]